MNXR194572: reaction in the MetaNetX namespace

Reaction: (2E)-pentenoyl-CoA + H2O2 = pentanoyl-CoA + O2
Mass and charge balanced.
Compounds:
- (2E)-pentenoyl-CoA (MNXM1104255; chebi:86160), C26H38N7O17P3S, charge -4, SMILES CC/C=C/C(=O)SCCNC(=O)CCNC(=O)[C@H](O)C(C)(C)COP(=O)([O-])OP(=O)([O-])OC[C@H]1O[C@@H](N2C=NC3=C2N=CN=C3N)[C@H](O)[C@@H]1OP(=O)([O-])[O-]
- H2O2 (MNXM732620; chebi:16240), H2O2, charge 0, SMILES [H]OO[H]
- pentanoyl-CoA (MNXM1104372; chebi:57389), C26H40N7O17P3S, charge -4, SMILES CCCCC(=O)SCCNC(=O)CCNC(=O)[C@H](O)C(C)(C)COP(=O)([O-])OP(=O)([O-])OC[C@H]1O[C@@H](N2C=NC3=C2N=CN=C3N)[C@H](O)[C@@H]1OP(=O)([O-])[O-]
- O2 (MNXM735438; chebi:15379), O2, charge 0, SMILES O=O

The same reaction in each source database:
- Rhea 66200: pentanoyl-CoA + O2 = (2E)-pentenoyl-CoA + H2O2
